PAR-6-VE-cadherin complex, endothelial (Cadherin-5, CDH5, UniProt P33151)

Organism: Homo sapiens

Function
Cadherins are calcium dependent cell adhesion proteins. They preferentially interact with themselves in a homophilic manner in connecting cells; cadherins may thus contribute to the sorting of heterogeneous cell types. This cadherin may play a important role in endothelial cell biology through control of the cohesion and organization of the intercellular junctions. It associates with alpha-catenin forming a link to the cytoskeleton